Enzyme: IKKE (inhibitor of nuclear factor kappa B kinase subunit epsilon)
Species: Homo sapiens
Database: iPTMnet

Substrates (phosphorylation sites) (8):
- STAT1 (signal transducer and activator of transcription 1): S708 (UniProt); PMID 22065572
- NFKBIA (NFKB inhibitor alpha): S32 (UniProt); S36 (UniProt); PMID 10329681
- IRF7 (interferon regulatory factor 7): S477 (UniProt); S479 (UniProt); PMID 15367631
- AKT1 (AKT serine/threonine kinase 1): S473 (UniProt); T308 (UniProt); PMID 14761976, 15718470
- DDX3X (DEAD-box helicase 3 X-linked): S102 (UniProt); PMID 23478265
- RELA (RELA proto-oncogene, NF-kB subunit): S468 (UniProt); PMID 16046471
- IRF3 (interferon regulatory factor 3): S396 (UniProt); PMID 22394562
- CDK2AP1 (cyclin dependent kinase 2 associated protein 1): S46 (UniProt); PMID 22427660
